MNXR147924: (+)-borneol:NAD+ oxidoreductase

Reaction: NADH (MNXM10) + H(+) (MNXM1) + (1R,4R)-camphor (MNXM732948) = (1R,2S,4R)-borneol (MNXM733357) + NAD(+) (MNXM8)
Mass and charge balanced.
Compounds:
- NADH (MNXM10; chebi:57945), C21H27N7O14P2, charge -2, SMILES NC(=O)C1=CN([C@@H]2O[C@H](COP(=O)([O-])OP(=O)([O-])OC[C@H]3O[C@@H](N4C=NC5=C4N=CN=C5N)[C@H](O)[C@@H]3O)[C@@H](O)[C@H]2O)C=CC1
- H(+) (MNXM1; mnx:PROTON), H, charge 1, SMILES [H+]
- (1R,4R)-camphor (MNXM732948; chebi:15396), C10H16O, charge 0, SMILES CC1(C)[C@@H]2CC[C@@]1(C)C(=O)C2
- (1R,2S,4R)-borneol (MNXM733357; chebi:15393), C10H18O, charge 0, SMILES CC1(C)[C@@H]2CC[C@@]1(C)[C@@H](O)C2
- NAD(+) (MNXM8; chebi:57540), C21H26N7O14P2, charge -1, SMILES NC(=O)C1=CC=C[N+]([C@@H]2O[C@H](COP(=O)([O-])OP(=O)([O-])OC[C@H]3O[C@@H](N4C=NC5=C4N=CN=C5N)[C@H](O)[C@@H]3O)[C@@H](O)[C@H]2O)=C1
EC numbers: 1.1.1.198 ((+)-borneol dehydrogenase)

The same reaction in each source database:
- KEGG R02944 ((+)-borneol:NAD+ oxidoreductase): (+)-Borneol + NAD+ <=> (+)-Camphor + NADH + H+
- MetaCyc +-BORNEOL-DEHYDROGENASE-RXN: (+)-borneol + NAD+ <=> (R)-camphor + NADH + H+
- Rhea 17329: (1R,2S,4R)-borneol + NAD(+) = (1R,4R)-camphor + NADH + H(+)
- ModelSEED rxn02110 ((+)-borneol:NAD+ oxidoreductase; (+)-borneol dehydrogenase; R02944; bicyclic monoterpenol dehydrogenase): NAD + d-Borneol = NADH + H+ + D-Camphor
